SynGO synapse annotation of Filip1
Organism: Rattus norvegicus
Type: Gene Ontology causal activity model
Rationale: This paper describes that "exogenous FILIP localised to dendritic spines and dendrites of primary cultured hippocampal neurons.". Experimental description: Localization is based on overexpression of Flag-tagged FILIP. In the M&M the following is described: "The full-length rat l-FILIP cDNA was amplified using PCR and inserted into the pCAGGS vector". But note that the construct is expressed mouse hippocampal neurons.
Gene products: Filip1

Annotated activities:
1. activity of Filip1 [PMID 25220605]
   occurs in: postsynapse (part of glutamatergic synapse (part of hippocampal formation)) [PMID 25220605]